iNF517: Arginine and Proline Metabolism
Organism: Lactococcus lactis subsp. cremoris MG1363
5 reactions and 7 genes.

reaction | equation | compartment | EC | gene rule | PMID
ACODA_1: Acetylornithine deacetylase | N2-Acetyl-L-ornithine + H2O => Acetate + L Ornithine | cytosol | 3.5.1.16, 3.5.1.14 | LLMG_RS02810 | -
OCBT_1: Ornithine carbamoyltransferase | Carbamoyl phosphate + L Ornithine <=> L-Citrulline + H+ + Phosphate | cytosol | 2.1.3.3 | LLMG_RS11590 or LLMG_RS08815 | -
ARGTRS_1: Arginyl tRNA synthetase | L-Arginine + ATP + TRNA(Arg) => AMP + L-Arginyl-tRNA(Arg) + H+ + Diphosphate | cytosol | - | LLMG_RS11600 | -
CBMKr_copy2: Carbamate kinase | ATP + CO2 + Ammonium <=> ADP + Carbamoyl phosphate + 2 H+ | cytosol | 2.7.2.2 | LLMG_RS11580 or LLMG_RS11575 | -
MTAN: Methylthioadenosine nucleosidase | 5-Methylthioadenosine + H2O => 5-Methylthio-D-ribose + Adenine | cytosol | 3.2.2.9, 3.2.2.16 | LLMG_RS10345 | -